7-Aminocephalosporanic acid
KEGG compound C07756
Also called: 7-Aminocephalosporinic acid; 7-ACA; (7R)-7-Aminocephalosporanate

Properties
Formula: C10H12N2O5S
Exact mass: 272.0467
Mol weight: 272.28

Reactions
(7R)-7-(4-Carboxybutanamido)cephalosporanate + H2O <=> 7-Aminocephalosporanic acid + Glutarate (R07402, EC 3.5.1.93)

Pathways
Penicillin and cephalosporin biosynthesis (map00311)
Biosynthesis of secondary metabolites (map01110)

Cross-references
CAS: 957-68-6
PubChem: 9958
ChEBI: 2255
PDB-CCD: 4KR[PDBj]
J-GLOBAL: J7.191I
